Pathway: S-adenosyl-L-methionine biosynthesis
Organism: Clostridium botulinum (strain Alaska E43 / Type E3)

Class: Amino-acid biosynthesis

Sub-pathway: S-adenosyl-L-methionine from L-methionine
Step 1 of 1: S-adenosylmethionine synthase, gene metK (CLH_0507), UniProt B2UZL0, EC 2.5.1.6
  L-methionine + ATP + H2O = S-adenosyl-L-methionine + phosphate + diphosphate [RHEA:21080]
  Cofactors: Mg(2+), K(+)
  Location: Cytoplasm
  Function: Catalyzes the formation of S-adenosylmethionine (AdoMet) from methionine and ATP. The overall synthetic reaction is composed of two sequential steps, AdoMet formation and the subsequent tripolyphosphate hydrolysis which occurs prior to release of AdoMet from the enzyme.
  Evidence for the pathway: by sequence model
